Causal activity model. Organism: Mus musculus.

1. activity of Diaph3 [direct assay: PMID 23441200]
   occurs in: stereocilia tip-link density [PMID 23441200]
   is causally upstream of or within cell projection organization [direct assay: PMID 23441200]

2. activity of Diaph3 [direct assay: PMID 23441200]
   is causally upstream of or within sensory perception of sound [direct assay: PMID 23441200]

3. activity of Diaph3 [direct assay: PMID 23441200]
   is causally upstream of or within inner ear receptor cell differentiation [direct assay: PMID 23441200]

4. activity of Diaph3 [direct assay: PMID 23441200]
   occurs in: ribbon synapse [PMID 23441200]

Gene products: Diaph3

Model: Diaph3 mouse PMID:23441200